Luciduline
KEGG compound C09872
Also called: (+)-Luciduline

Properties
* Formula: C13H21NO
* Exact mass: 207.1623
* Mol weight: 207.31

Cross-references
* CAS: 21041-42-9
* PubChem: 12058
* KNApSAcK: C00001942
* NIKKAJI: J15.889E
